20-hydroxy-prefusarin (cpd32165) in ModelSEED biochemistry

formula C22H29NO4, charge 0, mass 371.475; SMILES C\C=C(/C=C(C)/C=C(C)/C=C/C=C(\C)C(=O)C1=CC(CCO)NC1=O)CO; InChIKey BXRAGMDRNOMBQY-FMKUDDBASA-N

MetaCyc CPD-18057

Formed in:
- NADPH + O2 + H+ + prefusarin => H2O + NADP + 20-hydroxy-prefusarin (rxn44370)
Consumed in:
- NADPH + O2 + H+ + 20-hydroxy-prefusarin => H2O + NADP + 20-hydroxy-13-14 epoxy-prefusarin (rxn45776)